ABR (active BCR-related gene)
Signalling relations curated in SPIKE. Organism: Homo sapiens.

Upstream: CREB1 activates (+) ABR by transcription regulation. CREB1 TF target genes [Sherman 2010, PMID 20864035]
Interacts with: ABL1 [PMID 17474147]; ADRA1A (Y2H) [PMID 17145710]